fusaric acid biosynthesis (MetaCyc pathway; reactions matched in BKMS-react)

1. acetyl-CoA + soluble [acyl-carrier protein] + NADPH + H+ = triketide-[acp] + coenzyme A + CO2 + H2O + NADP+
   enzyme:  (EC 2.3.1)
   note: natural substrates, generic, protein
   ids: MetaCyc RXN-16717
2. triketide-[acp] + oxaloacetate + ammonium = fusarate + H2O + soluble [acyl-carrier protein]
   enzyme: no enzyme assigned
   note: natural substrates, generic, protein
   ids: MetaCyc RXN-16718
3. fusarate = fusarinolate
   enzyme: no enzyme assigned
   note: natural substrates
   ids: MetaCyc RXN-16719
4. fusarate = 9,10-dehydrofusarate
   enzyme: no enzyme assigned
   note: natural substrates
   ids: MetaCyc RXN-16720
5. fusarate = methyl fusarate
   enzyme: no enzyme assigned
   note: natural substrates
   ids: MetaCyc RXN-16721
Gene names in square brackets are Swiss-Prot proteins with that EC number.